Pathway figure: Model summarizing the findings presented in this work
Paper: CLE40 Signaling Regulates Root Stem Cell Fate. Barbara Berckmans, et al. Plant Physiol. 2020 Apr;182(4):1776-1792. PMC7140941, F7

Caption: Model summarizing the findings presented in this work. WOX5 acts within the QC, maybe together with an unknown factor(s), to maintain its organization. WOX5 presence within the QC is sufficient to regulate CSC maintenance, probably in combination with other factors, whose activity or expression might depend on WOX5 and could act as a non-cell-autonomous signal. WOX5 can move through PDs into adjacent cells, where its exact function is not clear. The CLE40p/CLV1/ACR4 signaling pathway overall antagonizes the activity of the QC, promoting CSC differentiation. Increased signaling of CLE40 leads to an up-regulation of WOX5 expression in a new vascular domain, which is dependent on the CLV2 receptor. This allows establishment of a new QC at the sites of the vascular initials upon loss of QC identity after prolonged CLE40 signaling. V, vascular region.
